A KEGG ortholog group

Diseases:
* X-linked intellectual developmental disorder (H00480)

Functional classification:
* KEGG Orthology (KO) > Brite Hierarchies > Protein families: metabolism > Peptidases and inhibitors
* KEGG Orthology (KO) > Brite Hierarchies > Protein families: genetic information processing > Transcription machinery
* KEGG Orthology (KO) > Brite Hierarchies > Protein families: genetic information processing > Ubiquitin system
* KEGG Orthology (KO) > Brite Hierarchies > Protein families: genetic information processing > Chromosome and associated proteins
* Enzymes > 3. Hydrolases > 3.4  Acting on peptide bonds (peptidases) > 3.4.19  Omega peptidases > 3.4.19.12  ubiquitinyl hydrolase 1
* Peptidases and inhibitors > Cysteine peptidases > Family C19: ubiquitin-specific protease family
* Transcription machinery > Eukaryotic type > RNA polymerase II system > Coactivators > SAGA/TFTC/STAGA complex
* Ubiquitin system > Deubiquitinating enzyme (DUB) > Ubiquitin-specific proteases (UBPs) > UBP/USP
* Chromosome and associated proteins > Eukaryotic type > Histone modification proteins > HAT complexes > SAGA complex
* Chromosome and associated proteins > Eukaryotic type > Histone modification proteins > HAT complexes > SLIK complex

This ortholog is ubiquitin carboxyl-terminal hydrolase 22/27/51.
KEGG ortholog K11366
Symbol: USP22_27_51, UBP8
EC: 3.4.19.12

Genes in model organisms:
* Homo sapiens (human): USP51, USP22, USP27X
* Mus musculus (house mouse): Usp22, Usp27x, Usp51
* Drosophila melanogaster (fruit fly): not
* Saccharomyces cerevisiae (budding yeast): UBP8
* Arabidopsis thaliana (thale cress): UBP22
* Rattus norvegicus (rat): Usp27x, Usp22, Usp51
* Danio rerio (zebrafish): usp22
* Schizosaccharomyces pombe (fission yeast): ubp8
* Oryza sativa japonica (Japanese rice): 4337205

Cross-references:
* GO: 0004843

References:
* Zhao Y et al. A TFTC/STAGA module mediates histone H2A and H2B deubiquitination, coactivates nuclear receptors, and counteracts heterochromatin silencing. Mol Cell 29:92-101 (2008) doi:10.1016/j.molcel.2007.12.011
